Pathway: biotin biosynthesis
Organism: Clostridium botulinum (strain Okra / Type B1)

Class: Cofactor biosynthesis

Sub-pathway: biotin from 7,8-diaminononanoate
Step 1 of 2: ATP-dependent dethiobiotin synthetase BioD, gene bioD (CLD_2317), UniProt B1IHH8, EC 6.3.3.3
  (7R,8S)-7,8-diammoniononanoate + CO2 + ATP = (4R,5S)-dethiobiotin + ADP + phosphate + 3 H(+) [RHEA:15805]
  Cofactors: Mg(2+)
  Location: Cytoplasm
  Evidence for the pathway: by sequence model
Step 2 of 2: Biotin synthase, gene bioB (CLD_2316), UniProt B1IHH9, EC 2.8.1.6
  (4R,5S)-dethiobiotin + (sulfur carrier)-SH + 2 reduced [2Fe-2S]-[ferredoxin] + 2 S-adenosyl-L-methionine = (sulfur carrier)-H + biotin + 2 5'-deoxyadenosine + 2 L-methionine + 2 oxidized [2Fe-2S]-[ferredoxin] [RHEA:22060]
  Cofactors: [4Fe-4S] cluster, [2Fe-2S] cluster
  Function: Catalyzes the conversion of dethiobiotin (DTB) to biotin by the insertion of a sulfur atom into dethiobiotin via a radical-based mechanism.
  Evidence for the pathway: by sequence model
